Swainsonine
Mus musculus, Comparative Toxicogenomics Database, MeSH D017026

Swainsonine results in decreased phosphorylation of protein:
- Akt1, Eif4ebp1, Mapk1, Mapk3, Mtor, Pik3r1, Rps6kb1 (PMID 36402259)

Swainsonine results in increased expression of mRNA:
- Atg5, Becn1, Lamp1, Map1lc3b, Sqstm1 (PMID 36402259)

Swainsonine results in increased expression of protein:
- Atg5, Becn1, Lamp1, Sqstm1, Trp53 (PMID 36402259)

Swainsonine results in decreased expression of mRNA:
- Man2a1, Man2b1 (PMID 36402259)

Swainsonine results in increased lipidation of protein:
- Map1lc3b (PMID 36402259)

Interactions in context:
- [bafilomycin A1 co-treated with Swainsonine] results in increased expression of ATG5 mRNA (PMID 36402259)
- [bafilomycin A1 co-treated with Swainsonine] results in increased lipidation of ATG5 protein (PMID 36402259)
- [bafilomycin A1 co-treated with Swainsonine] results in increased expression of LAMP1 mRNA (PMID 36402259)
- [bafilomycin A1 co-treated with Swainsonine] results in increased expression of LAMP1 protein (PMID 36402259)
- bafilomycin A1 inhibits the reaction [Swainsonine results in decreased expression of MAN2A1 mRNA] (PMID 36402259)
- bafilomycin A1 inhibits the reaction [Swainsonine results in decreased expression of MAN2B1 mRNA] (PMID 36402259)
- [bafilomycin A1 co-treated with Swainsonine] results in increased expression of MAP1LC3B mRNA (PMID 36402259)
- [bafilomycin A1 co-treated with Swainsonine] results in increased lipidation of MAP1LC3B protein (PMID 36402259)
- [bafilomycin A1 co-treated with Swainsonine] results in increased expression of SQSTM1 mRNA (PMID 36402259)
- [bafilomycin A1 co-treated with Swainsonine] results in increased lipidation of SQSTM1 protein (PMID 36402259)

Effects on cell and tissue processes:
- [Swainsonine results in increased autophagosome organization] which results in increased autophagosome, in Hippocampus, Neurons, Cell Line (PMID 36402259)
- [Swainsonine results in increased autophagy] which results in increased autophagosome, in Hippocampus, Neurons, Cell Line (PMID 36402259)
- Swainsonine results in increased autophagosome organization, in Hippocampus, Neurons, Cell Line (PMID 36402259)
- Swainsonine results in increased autophagy, in Hippocampus, Neurons, Cell Line (PMID 36402259)
- Swainsonine results in decreased cellular metabolic process, in Hippocampus, Neurons, Cell Line (PMID 36402259)
- Swainsonine results in decreased glycosylation, in B-Lymphocytes, Cell Line (PMID 1400386)
- Swainsonine promotes the reaction [bafilomycin A1 results in increased lysosomal lumen pH elevation], in Hippocampus, Neurons, Cell Line, Lysosomes (PMID 36402259)
- Swainsonine results in increased lysosomal lumen pH elevation, in Hippocampus, Neurons, Cell Line, Lysosomes (PMID 36402259)
- [Swainsonine affects lysosome organization] which results in decreased lysosome, in Hippocampus, Neurons, Cell Line, Lysosomes (PMID 36402259)
- Swainsonine promotes the reaction [[bafilomycin A1 affects lysosome organization] which results in decreased lysosome], in Hippocampus, Neurons, Cell Line, Lysosomes (PMID 36402259)
- Swainsonine affects lysosome organization, in Hippocampus, Neurons, Cell Line, Lysosomes (PMID 36402259)
- Swainsonine results in decreased mitochondrion organization, in Hippocampus, Neurons, Cell Line, Mitochondria (PMID 36402259)
- bafilomycin A1 inhibits the reaction [Swainsonine results in increased vacuole organization], in Hippocampus, Neurons, Cell Line, Vacuoles (PMID 36402259)
- Swainsonine results in increased vacuole organization, in Hippocampus, Neurons, Cell Line, Vacuoles (PMID 36402259)
